1-Naphthylisothiocyanate
Homo sapiens, Comparative Toxicogenomics Database, MeSH D015058

1-Naphthylisothiocyanate results in increased expression of mRNA:
- ASNS, DEPP1, FNDC4, GDPD3, INHBE, NR0B2, NUPR1, SERPINA3, TAGLN, WIPI1 (PMID 17175557)

1-Naphthylisothiocyanate results in decreased expression of protein:
- ABCB11, ABCC2, NR1H4 (PMID 39368342)

1-Naphthylisothiocyanate results in increased expression of protein:
- CYP7A1, GPT (PMID 36581201)
- YY1 (PMID 39368342)

1-Naphthylisothiocyanate results in increased activity of protein:
- HSF1 (PMID 34170685)

1-Naphthylisothiocyanate binds to protein:
- YY1 (PMID 39368342)

Interactions in context:
- [1-Naphthylisothiocyanate co-treated with Cholic Acids] affects the expression of ABCB11 mRNA (PMID 27344345)
- [1-Naphthylisothiocyanate co-treated with Cholic Acids] affects the expression of ABCB4 mRNA (PMID 27344345)
- [1-Naphthylisothiocyanate co-treated with Cholic Acids] affects the expression of ABCG5 mRNA (PMID 27344345)
- [1-Naphthylisothiocyanate co-treated with Cholic Acids] affects the expression of ABCG8 mRNA (PMID 27344345)
- [1-Naphthylisothiocyanate co-treated with Cholic Acids] affects the expression of AGTR1 mRNA (PMID 27344345)
- [1-Naphthylisothiocyanate co-treated with Cholic Acids] affects the expression of ALDH1A1 mRNA (PMID 27344345)
- [1-Naphthylisothiocyanate co-treated with Cholic Acids] affects the expression of APOB mRNA (PMID 27344345)
- [1-Naphthylisothiocyanate co-treated with Cholic Acids] affects the expression of APOC2 mRNA (PMID 27344345)
- [1-Naphthylisothiocyanate co-treated with Cholic Acids] affects the expression of APOC4 mRNA (PMID 27344345)
- [1-Naphthylisothiocyanate co-treated with Cholic Acids] affects the expression of APOF mRNA (PMID 27344345)
- 1-Naphthylisothiocyanate binds to and results in decreased activity of AR protein (PMID 25752796)
- 1-Naphthylisothiocyanate binds to and results in increased activity of AR protein (PMID 25752796)
- [1-Naphthylisothiocyanate co-treated with Cholic Acids] affects the expression of ATF4 mRNA (PMID 27344345)
- [1-Naphthylisothiocyanate co-treated with Cholic Acids] affects the expression of BAAT mRNA (PMID 27344345)
- [1-Naphthylisothiocyanate co-treated with Cholic Acids] affects the expression of C1QB mRNA (PMID 27344345)
- [1-Naphthylisothiocyanate co-treated with Cholic Acids] affects the expression of C3 mRNA (PMID 27344345)
- [1-Naphthylisothiocyanate co-treated with Cholic Acids] affects the expression of C4BPB mRNA (PMID 27344345)
- [1-Naphthylisothiocyanate co-treated with Cholic Acids] affects the expression of C5 mRNA (PMID 27344345)
- [1-Naphthylisothiocyanate co-treated with Cholic Acids] affects the expression of C9 mRNA (PMID 27344345)
- [1-Naphthylisothiocyanate co-treated with Cholic Acids] affects the expression of CAT mRNA (PMID 27344345)
- [1-Naphthylisothiocyanate co-treated with Cholic Acids] affects the expression of CD55 mRNA (PMID 27344345)
- [1-Naphthylisothiocyanate co-treated with Cholic Acids] affects the expression of CEBPB mRNA (PMID 27344345)
- [1-Naphthylisothiocyanate co-treated with Cholic Acids] affects the expression of CES2 mRNA (PMID 27344345)
- [1-Naphthylisothiocyanate co-treated with Cholic Acids] affects the expression of CFH mRNA (PMID 27344345)
- [1-Naphthylisothiocyanate co-treated with Cholic Acids] affects the expression of COL18A1 mRNA (PMID 27344345)
- [1-Naphthylisothiocyanate co-treated with Cholic Acids] affects the expression of COL3A1 mRNA (PMID 27344345)
- [1-Naphthylisothiocyanate co-treated with Cholic Acids] affects the expression of COL4A1 mRNA (PMID 27344345)
- [1-Naphthylisothiocyanate co-treated with Cholic Acids] affects the expression of CXCL10 mRNA (PMID 27344345)
- [1-Naphthylisothiocyanate co-treated with Cholic Acids] affects the expression of CYP1A2 mRNA (PMID 27344345)
- [1-Naphthylisothiocyanate co-treated with Cholic Acids] affects the expression of CYP2C9 mRNA (PMID 27344345)
- 4-methyl-7,8-dihydroxycoumarin inhibits the reaction [1-Naphthylisothiocyanate results in increased expression of CYP7A1 protein] (PMID 36581201)
- [1-Naphthylisothiocyanate co-treated with Cholic Acids] affects the expression of CYP8B1 mRNA (PMID 27344345)
- [1-Naphthylisothiocyanate co-treated with Cholic Acids] affects the expression of DDIT3 mRNA (PMID 27344345)
- [1-Naphthylisothiocyanate co-treated with Cholic Acids] affects the expression of DHCR7 mRNA (PMID 27344345)
- [1-Naphthylisothiocyanate co-treated with Cholic Acids] affects the expression of DNAJB1 mRNA (PMID 27344345)
- [1-Naphthylisothiocyanate co-treated with Cholic Acids] affects the expression of DNAJB9 mRNA (PMID 27344345)
- [1-Naphthylisothiocyanate co-treated with Cholic Acids] affects the expression of EBP mRNA (PMID 27344345)
- [1-Naphthylisothiocyanate co-treated with Cholic Acids] affects the expression of ERN1 mRNA (PMID 27344345)
- F2R protein promotes the reaction [1-Naphthylisothiocyanate results in increased expression of [ITGB6 protein co-treated with ITGA5 protein]] (PMID 21037076)
- F3 protein promotes the reaction [1-Naphthylisothiocyanate results in increased expression of [ITGB6 protein co-treated with ITGA5 protein]] (PMID 21037076)
- [1-Naphthylisothiocyanate co-treated with Cholic Acids] affects the expression of F5 mRNA (PMID 27344345)
- [1-Naphthylisothiocyanate co-treated with Cholic Acids] affects the expression of FASN mRNA (PMID 27344345)
- [1-Naphthylisothiocyanate co-treated with Cholic Acids] affects the expression of FBP1 mRNA (PMID 27344345)
- [1-Naphthylisothiocyanate co-treated with Cholic Acids] affects the expression of FDPS mRNA (PMID 27344345)
- [1-Naphthylisothiocyanate co-treated with Cholic Acids] affects the expression of FETUB mRNA (PMID 27344345)
- [1-Naphthylisothiocyanate co-treated with Cholic Acids] affects the expression of FGA mRNA (PMID 27344345)
- [1-Naphthylisothiocyanate co-treated with Cholic Acids] affects the expression of FGF2 mRNA (PMID 27344345)
- [1-Naphthylisothiocyanate co-treated with Cholic Acids] affects the expression of FTH1 mRNA (PMID 27344345)
- [1-Naphthylisothiocyanate co-treated with Cholic Acids] affects the expression of GADD45A mRNA (PMID 27344345)
- [1-Naphthylisothiocyanate co-treated with Cholic Acids] affects the expression of GCGR mRNA (PMID 27344345)
- [1-Naphthylisothiocyanate co-treated with Cholic Acids] affects the expression of GCLM mRNA (PMID 27344345)
- 4-methyl-7,8-dihydroxycoumarin inhibits the reaction [1-Naphthylisothiocyanate results in increased expression of GPT protein] (PMID 36581201)
- [1-Naphthylisothiocyanate co-treated with Cholic Acids] affects the expression of GSTA1 mRNA (PMID 27344345)
- [1-Naphthylisothiocyanate co-treated with Cholic Acids] affects the expression of GSTK1 mRNA (PMID 27344345)
- [1-Naphthylisothiocyanate co-treated with Cholic Acids] affects the expression of HERPUD1 mRNA (PMID 27344345)
- [1-Naphthylisothiocyanate co-treated with Cholic Acids] affects the expression of HSD17B2 mRNA (PMID 27344345)
- [1-Naphthylisothiocyanate co-treated with Cholic Acids] affects the expression of HSPA9 mRNA (PMID 27344345)
- [1-Naphthylisothiocyanate co-treated with Cholic Acids] affects the expression of HSPH1 mRNA (PMID 27344345)
- [1-Naphthylisothiocyanate co-treated with Cholic Acids] affects the expression of IDI1 mRNA (PMID 27344345)
- [1-Naphthylisothiocyanate co-treated with Cholic Acids] affects the expression of IGFBP1 mRNA (PMID 27344345)
- [1-Naphthylisothiocyanate co-treated with Cholic Acids] affects the expression of IGFBP3 mRNA (PMID 27344345)
- [1-Naphthylisothiocyanate co-treated with Cholic Acids] affects the expression of IL1RL1 mRNA (PMID 27344345)
- [1-Naphthylisothiocyanate co-treated with Cholic Acids] affects the expression of INSIG1 mRNA (PMID 27344345)
- [1-Naphthylisothiocyanate co-treated with Cholic Acids] affects the expression of IRAK2 mRNA (PMID 27344345)
- 1-Naphthylisothiocyanate results in increased expression of [ITGB6 protein co-treated with ITGA5 protein] (PMID 21037076)
- [1-Naphthylisothiocyanate results in increased expression of [ITGB6 protein co-treated with ITGA5 protein]] which results in increased activity of TGFB1 protein (PMID 21037076)
- [1-Naphthylisothiocyanate co-treated with Cholic Acids] affects the expression of ITGB2 mRNA (PMID 27344345)
- [1-Naphthylisothiocyanate co-treated with Cholic Acids] affects the expression of ITIH4 mRNA (PMID 27344345)
- [1-Naphthylisothiocyanate co-treated with Cholic Acids] affects the expression of KLF4 mRNA (PMID 27344345)
- [1-Naphthylisothiocyanate co-treated with Cholic Acids] affects the expression of KLF6 mRNA (PMID 27344345)
- [1-Naphthylisothiocyanate co-treated with Cholic Acids] affects the expression of KLKB1 mRNA (PMID 27344345)
- [1-Naphthylisothiocyanate co-treated with Cholic Acids] affects the expression of KNG1 mRNA (PMID 27344345)
- [1-Naphthylisothiocyanate co-treated with Cholic Acids] affects the expression of LSS mRNA (PMID 27344345)
- [1-Naphthylisothiocyanate co-treated with Cholic Acids] affects the expression of MAFF mRNA (PMID 27344345)
- [1-Naphthylisothiocyanate co-treated with Cholic Acids] affects the expression of MBL2 mRNA (PMID 27344345)
- [1-Naphthylisothiocyanate co-treated with Cholic Acids] affects the expression of MGST2 mRNA (PMID 27344345)
- [1-Naphthylisothiocyanate co-treated with Cholic Acids] affects the expression of MMP9 mRNA (PMID 27344345)
- [1-Naphthylisothiocyanate co-treated with Cholic Acids] affects the expression of NFE2L2 mRNA (PMID 27344345)
- [1-Naphthylisothiocyanate co-treated with Cholic Acids] affects the expression of NR0B2 mRNA (PMID 27344345)
- [1-Naphthylisothiocyanate co-treated with Cholic Acids] affects the expression of NR1H3 mRNA (PMID 27344345)
- [1-Naphthylisothiocyanate co-treated with Cholic Acids] affects the expression of NR1H4 mRNA (PMID 27344345)
- [1-Naphthylisothiocyanate co-treated with Cholic Acids] affects the expression of NR1I3 mRNA (PMID 27344345)
- [1-Naphthylisothiocyanate co-treated with Cholic Acids] affects the expression of PDGFRB mRNA (PMID 27344345)
- [1-Naphthylisothiocyanate co-treated with Cholic Acids] affects the expression of PON1 mRNA (PMID 27344345)
- [1-Naphthylisothiocyanate co-treated with Cholic Acids] affects the expression of PPRC1 mRNA (PMID 27344345)
- [1-Naphthylisothiocyanate co-treated with Cholic Acids] affects the expression of PROS1 mRNA (PMID 27344345)
- [1-Naphthylisothiocyanate co-treated with Cholic Acids] affects the expression of PTGS2 mRNA (PMID 27344345)
- [1-Naphthylisothiocyanate co-treated with Cholic Acids] affects the expression of RRAS2 mRNA (PMID 27344345)
- [1-Naphthylisothiocyanate co-treated with Cholic Acids] affects the expression of RXRA mRNA (PMID 27344345)
- [1-Naphthylisothiocyanate co-treated with Cholic Acids] affects the expression of SCARB1 mRNA (PMID 27344345)
- [1-Naphthylisothiocyanate co-treated with Cholic Acids] affects the expression of SCD mRNA (PMID 27344345)
- [1-Naphthylisothiocyanate co-treated with Cholic Acids] affects the expression of SDC1 mRNA (PMID 27344345)
- [1-Naphthylisothiocyanate co-treated with Cholic Acids] affects the expression of SERPINA5 mRNA (PMID 27344345)
- [1-Naphthylisothiocyanate co-treated with Cholic Acids] affects the expression of SERPINE1 mRNA (PMID 27344345)
- [1-Naphthylisothiocyanate co-treated with Cholic Acids] affects the expression of SERPINF2 mRNA (PMID 27344345)
- [1-Naphthylisothiocyanate co-treated with Cholic Acids] affects the expression of SLC22A7 mRNA (PMID 27344345)
- [1-Naphthylisothiocyanate co-treated with Cholic Acids] affects the expression of SLC51B mRNA (PMID 27344345)
- [1-Naphthylisothiocyanate co-treated with Cholic Acids] affects the expression of SPP1 mRNA (PMID 27344345)
- [1-Naphthylisothiocyanate co-treated with Cholic Acids] affects the expression of STAT1 mRNA (PMID 27344345)
- [1-Naphthylisothiocyanate co-treated with Cholic Acids] affects the expression of SULT2A1 mRNA (PMID 27344345)
- [1-Naphthylisothiocyanate co-treated with Cholic Acids] affects the expression of SYVN1 mRNA (PMID 27344345)
- [1-Naphthylisothiocyanate co-treated with Cholic Acids] affects the expression of TIMP2 mRNA (PMID 27344345)
- [1-Naphthylisothiocyanate co-treated with Cholic Acids] affects the expression of TNFRSF1B mRNA (PMID 27344345)
- [1-Naphthylisothiocyanate co-treated with Cholic Acids] affects the expression of TNFSF10 mRNA (PMID 27344345)
- [1-Naphthylisothiocyanate co-treated with Cholic Acids] affects the expression of TXNRD1 mRNA (PMID 27344345)
- [1-Naphthylisothiocyanate co-treated with Cholic Acids] affects the expression of VCAM1 mRNA (PMID 27344345)

Effects on cell and tissue processes:
- 1-Naphthylisothiocyanate affects bile acid metabolic process, in Liver, Cell Line, Tumor (PMID 36581201)
- [1-Naphthylisothiocyanate affects bile acid metabolic process] which results in increased abundance of Bile Acids and Salts, in Liver, Cell Line, Tumor (PMID 36581201)
- 4-methyl-7,8-dihydroxycoumarin inhibits the reaction [[1-Naphthylisothiocyanate affects bile acid metabolic process] which results in increased abundance of Bile Acids and Salts], in Liver, Cell Line, Tumor (PMID 36581201)
- 1-Naphthylisothiocyanate results in decreased cellular metabolic process, in Liver, Cell Line, Tumor (PMID 36581201)
- 4-methyl-7,8-dihydroxycoumarin inhibits the reaction [1-Naphthylisothiocyanate results in decreased cellular metabolic process], in Liver, Cell Line, Tumor (PMID 36581201)
- 1-Naphthylisothiocyanate results in increased positive regulation of cell death, in Hep G2 Cells (PMID 39368342)
- [Taurocholic Acid co-treated with 1-Naphthylisothiocyanate] results in increased positive regulation of cell migration, in Liver, Bile Ducts, Epithelial Cells, Cell Line (PMID 39030796)
